Organism: Homo sapiens

Complexes listed under this subunit:
1. [this subunit] x2 [PDB; PDB:2ggz]

Subunit: GUCA1C